YPR099C (SGD:S000006303)
GO-CAM causal activity model. Organism: Saccharomyces cerevisiae S288C.

Annotated activities:
- YPR099C has no recorded biological process [GO_REF:0000015]
- YPR099C has no recorded molecular function [GO_REF:0000015]
Other statements:
- YPR099C (located in mitochondrion) [PMID 31374566]